guanosine deoxyribonucleotides de novo biosynthesis I

Organism: Arabidopsis thaliana
Source: AraCyc 15.0

Identifier: PWY-7226
Pathway class: Guanosine Deoxyribonucleotide De Novo Biosynthesis
Part of: superpathway of purine nucleotides de novo biosynthesis I
Linked pathways: GDP -> guanosine ribonucleotides de novo biosynthesis
Evidence: experimental

Summary:
Once the ribonucleoside GDP is formed (see guanosine ribonucleotides de novo biosynthesis), it can be reduced to the deoxy form dGDP by the enzyme ribonucleoside diphosphate reductase. This enzyme can only accept ribonucleoside diphosphates, and are inacative with the mono- or triphosphate forms.

dGDP is phosphorylated to the DNA precursor dGTP by the broad-substrate range nucleoside diphosphate kinase.

This pathway is universal, and is found in archaea, bacteria, plants, fungi and animals.

Reactions in order:
1. GDP + a reduced thioredoxin => dGDP + an oxidized thioredoxin + H2O (EC 1.17.4.1; GDPREDUCT-RXN)
   enzyme: ribonucleoside-phosphate reductase, encoded by AT3G27060.1; evidence: experimental, PMID 16399800
   enzyme: ribonucleoside-diphosphate reductase, encoded by AT3G23580.1 + AT2G21790.1; cofactors: binuclear non-heme iron cluster; evidence: computational, experimental, PMID 10542051, 17346262, 7821432
   enzyme: ribonucleoside-diphosphate reductase, encoded by AT5G40942.1; evidence: computational, experimental, PMID 16399800
2. dGDP + ATP => dGTP + ADP (EC 2.7.4.6; DGDPKIN-RXN)
   enzyme: nucleoside-diphosphate kinase, encoded by AT4G09320.1; evidence: computational

Genes (10): TSO2, RNR2A, RNR1, RNR2B, NDPK1, AT4G23900, AT1G17410, AT4G23895, NDPK3, NDPK2
